N-acyl-gamma-aminobutanoates
============================

SwissLipids class SLM:000508848.
Parent class: N-(fatty acyl)-amine
Formula: C5H7NO3R
SMILES: C(C([O-])=O)CCNC(*)=O
ChEBI: CHEBI:133575
Lipid structures in the class: 3